Main energy metabolism and carbon/nitrogen fluxes in heterocysts
Metalloproteins in the Biology of Heterocysts. Rafael Pernil, et al. Life (Basel). 2019 Jun;9(2):32. PMC6616624, F5

Main energy metabolism and carbon/nitrogen fluxes in heterocysts. The OPPP (oxidative pentose phosphate pathway) and the Krebs cycle are the major routes used by heterocysts to generate reducing equivalents, while glycolysis has a smaller contribution. Metalloenzymes (red circles) and enzymes catalyzing reactions that generate (yellow circles) or require (green circles) NAD(P)H are indicated. Abbreviations for metabolites: Suc, sucrose; G6P, glucose 6-phosphate; F6P, fructose 6-phosphate; F1,6P, fructose 1,6-bisphosphate; G3P, glyceraldehyde 3-phopshate; PEP, phosphoenolpyruvate; Ac-coA, acetyl-coA; Mal, malate; OA, oxaloacetate; Cit, citrate; Isocit, isocitrate; 2-OG, 2-oxoglutarate. Abbreviations for enzymes: G6PD, glucose 6-phosphate dehydrogenase; 6PGD, 6-phosphogluconate dehydrogenase; FBA, class-II fructose bisphosphate aldolase; FBP, fructose bisphosphatase; G3PD, glyceraldehyde 3-phosphate dehydrogenase; PK, pyruvate kinase; PEPS, PEP synthase; PDH, pyruvate dehydrogenase; PFOR, pyruvate:ferredoxin oxidoreductase; MDH, malate dehydrogenase; CS, citrate synthase; AcnB, aconitase, IDH, isocitrate dehydrogenase; GS, glutamine synthetase. Cyanophycin metabolism and the reported transfer to vegetative cells of the cyanophycin-derived dipeptide β-aspartyl-arginine [] are not included in the scheme.

Text mining of the figure suggests these Homo sapiens genes: G6PD, PEPC, CS, CIT, MAL
